MNXR142289: reaction in the MetaNetX namespace

Reaction: 9-ribosyl-trans-zeatin + phosphate = trans-Zeatin riboside monoiphosphate + H2O
Not balanced or not checked.

The same reaction in each source database:
- ModelSEED rxn07859: H2O + trans-Zeatin riboside monoiphosphate = Phosphate + H+ + trans-Zeatin riboside
